Reaction: (S)-lactate (MNXM1371363) + 3-Acetylpyridine-adenine dinucleotide (MNXM728473) = pyruvate (MNXM23) + Reduced 3-acetylpyridine-adenine dinucleotide (MNXM727847)
Not balanced or not checked.
Compounds:
- (S)-lactate (MNXM1371363; chebi:16651), C3H5O3, charge -1, SMILES C[C@H](O)C(=O)[O-]
- 3-Acetylpyridine-adenine dinucleotide (MNXM728473; sabiorkM:21363), C22H29N6O14P2, charge 1, SMILES CC(=O)C1=C[N+](C2OC(COP(=O)(O)OP(=O)(O)OCC3OC(N4C=NC5=C(N)N=CN=C54)C(O)C3O)C(O)C2O)=CC=C1
- pyruvate (MNXM23; chebi:15361), C3H3O3, charge -1, SMILES CC(=O)C(=O)[O-]
- Reduced 3-acetylpyridine-adenine dinucleotide (MNXM727847; sabiorkM:21383)

The same reaction in each source database:
- SABIO-RK: L-Lactate + 3-Acetylpyridine-adenine dinucleotide = Pyruvate + H+ + Reduced 3-acetylpyridine-adenine dinucleotide

Names: L-lactate dehydrogenase
EC numbers: 1.1.1.27 (L-lactate dehydrogenase)
Source identifiers: SABIO-RK 8195
MetaNetX MNXR133754
